2-nitro-3-methylimidazo(4,5-f)quinoline
organism not stated, Comparative Toxicogenomics Database, MeSH C071417

Effects on cell and tissue processes:
- [2-nitro-3-methylimidazo(4,5-f)quinoline co-treated with NAD co-treated with Copper] results in increased nucleic acid phosphodiester bond hydrolysis (PMID 10387001)
